superpathway of glutamate biosynthesis

Organism: Saccharomyces cerevisiae S288C
Source: YeastPathways SGD 22.5

Identifier: PWY3O-13
Synonyms: glutsyn; glutamate biosynthesis I
Pathway class: L-glutamate Biosynthesis
Sub-pathways: L-glutamate biosynthesis IV; glutamate biosynthesis from ammonia
References: PMID 8672488, 22419079, 11562373

Summary:
The utilization of ammonia to synthesize glutamate occurs through two pathways in most microorganisms. In the first pathway, glutamate is synthesized through the reductive amination of -ketoglutarate by glutamate dehydrogenase. Two NADPH-dependent glutamate dehydrogenases exist in S. cerevisiae: Gdh1p and Gdh3p. GDH1 is highly expressed when either ethanol or glucose is used as the carbon source, whereas GDH3 is glucose-repressed and induced only in ethanol. The second route of glutamate biosynthesis involves the combined action of glutamine synthetase (Gln1p) and glutamate synthase (Glt1p). In the first step, glutamate reacts with a molecule of ammonia in a reaction catalyzed by Gln1p to form glutamine. In the second, glutamine reacts with -ketoglutarate via Glt1p to form two molecules of glutamate, resulting in a net gain of one for each glutamate molecule that enters the pathway.

References: [PMID 22419079][PMID 11562373]

Reaction steps:
1. D-threo-isocitrate + NADP+ <=> 2-oxoglutarate + CO2 + NADPH (EC 1.1.1.42; ISOCITDEH-RXN)
   enzyme: NADP-dependent isocitrate dehydrogenase, encoded by IDP3 (YNL009W), IDP1 (YDL066W)
   enzyme: NADP-dependent isocitrate dehydrogenase, encoded by IDP2 (YLR174W); inhibited by 2-oxoglutarate (competitive); Km 2-oxoglutarate 200 µM, NADPH 40 µM, NADP+ 20 µM, D-threo-isocitrate 220 µM; evidence: experimental, PMID 8068643, 15574419
2. ammonium + L-glutamate + ATP => H+ + L-glutamine + ADP + phosphate (EC 6.3.1.2; GLUTAMINESYN-RXN)
   enzyme: glutamine synthetase, encoded by GLN1 (YPR035W); Km L-glutamate 6300 µM, ATP 1300 µM; evidence: experimental, PMID 6129248
[L-glutamate biosynthesis IV]
3. L-glutamine + 2-oxoglutarate + NADH + H+ => NAD+ + 2 L-glutamate (EC 1.4.1.14; GLUTAMATE-SYNTHASE-NADH-RXN)
   enzyme: glutamate synthase, encoded by GLT1 (YDL171C); Km NADH 3.8 µM, 2-oxoglutarate 104 µM, L-glutamine 294 µM; evidence: experimental, PMID 7836314. Note: Glutamate synthase (NADH), also known as NADH-GOGAT (glutamine: α-oxoglutarate aminotransferase) catalyzes the reductive transfer of the amido group of glutamine to α-oxoglutarate (α-ketoglutarate), forming two molecules of glutamate..
[glutamate biosynthesis from ammonia]
4. H+ + ammonium + 2-oxoglutarate + NADPH <=> L-glutamate + H2O + NADP+ (EC 1.4.1.4; GLUTDEHYD-RXN)
   enzyme: glutamate dehydrogenase 2 (NADP-dependent), encoded by GDH3 (YAL062W)
   enzyme: glutamate dehydrogenase 1 (NADP-dependent), encoded by GDH1 (YOR375C)

Genes (7): IDP3, IDP2, IDP1, GLN1, GLT1, GDH3, GDH1
